Arachidonate 5-lipoxygenase (ALOX5, UniProt P09917)

Organism: Homo sapiens
Cofactors: Fe3+, 2 Calcium
EC: 1.13.11.34

Function:
Catalyzes the first step in leukotriene biosynthesis, and thereby plays a role in inflammatory processes.

Reactions catalysed:
5-HPETE + Oxygen => Leukotriene A4 + Water
Arachidonic acid + Oxygen => 5-HPETE + Water